Chorismate biosynthesis in Clostridium perfringens (strain 13 / Type A)

Class: Metabolic intermediate biosynthesis

Sub-pathway: chorismate from D-erythrose 4-phosphate and phosphoenolpyruvate
Step 2 of 7: 3-dehydroquinate synthase, gene aroB (CPE0695), UniProt Q8XMJ3, EC 4.2.3.4
  7-phospho-2-dehydro-3-deoxy-D-arabino-heptonate = 3-dehydroquinate + phosphate [RHEA:21968]
  Cofactors: NAD(+), Co(2+), Zn(2+)
  Location: Cytoplasm
  Evidence for the pathway: by sequence model
Step 3 of 7: 3-dehydroquinate dehydratase, gene aroQ (CPE0702), UniProt Q8XMI6, EC 4.2.1.10
  3-dehydroquinate = 3-dehydroshikimate + H2O [RHEA:21096]
  Function: Catalyzes a trans-dehydration via an enolate intermediate.
  Evidence for the pathway: by sequence model
Step 4 of 7: Shikimate dehydrogenase (NADP(+)), gene aroE (CPE0700), UniProt Q8XMI8, EC 1.1.1.25
  shikimate + NADP(+) = 3-dehydroshikimate + NADPH + H(+) [RHEA:17737]
  Evidence for the pathway: by sequence model
Step 6 of 7: 3-phosphoshikimate 1-carboxyvinyltransferase, gene aroA (CPE0696), UniProt Q8XMJ2, EC 2.5.1.19
  3-phosphoshikimate + phosphoenolpyruvate => 5-O-(1-carboxyvinyl)-3-phosphoshikimate + phosphate [RHEA:21256]
  Location: Cytoplasm
  Evidence for the pathway: by sequence model
